Pathway figure: Control of de novo GSH synthesis in lymph gland blood progenitor cells by the GABA shunt pathway
Paper: Metabolic coupling of ROS generation and antioxidant synthesis by the GABA shunt pathway in myeloid-like blood progenitor cells of Drosophila. Manisha Goyal, et al. PLoS Genet. 2025 Sep;21(9). PMC12500130, F6
Automatic matches of the figure's words to Drosophila melanogaster gene names (unchecked): Gat, Cys, Pepck2, Pc, Pdh, cs, Suc
Automatic matches of the figure's words to Homo sapiens gene names (unchecked): PHGDH, PC, CS, CIT

Caption: (A) Pyruvate is metabolised into OAA by PC and PDH. GABA controls PDH activity and restricts TCA cycle flux. This state is necessary to support GSH production in the progenitor cells. Pyruvate’s availability for gluconeogenesis via OAA and its metabolism to 3-PG mediated by PEPCK2 is the key step to allow de novo synthesis of serine. Serine is a key intermediate for promoting GSH production in these cells. By restraining PDH activity and positively influencing serine production, GABA catabolism enables a state in blood progenitor cells, whereby they are able to generate ROS, as well as capacitate them with ROS scavenging potential to counter any redox stress. This metabolic program maintains homeostatic ROS levels in the lymph gland, which sensitizes progenitors to differentiation cues [5], but also limits excessive ROS production to support lymph gland growth [25], αKG-α-ketoglutarate, Cit-citrate, CS-citrate synthase, Cys-cysteine, eGABA-extracellular GABA, GABA-γ-aminobutyric acid, GAT-GABA Transporter, GSH-glutathione, iGABA-intracellular GABA, OAA-oxaloacetate, PC-pyruvate carboxylase, PDH-pyruvate dehydrogenase, PHGDH-phosphoglycerate dehydrogenase, ROS-reactive oxygen species, Ser-serine, Suc-succinate, TCA cycle-tricarboxylic acid cycle
